Organism: Shigella flexneri serotype 5b (strain 8401)

Sub-pathway: glycerone phosphate from sn-glycerol 3-phosphate (anaerobic route)
Step 1 of 1: Anaerobic glycerol-3-phosphate dehydrogenase subunit B, gene glpB (SFV_2314), UniProt Q0T2N9, EC 1.1.5.3
  a quinone + sn-glycerol 3-phosphate = dihydroxyacetone phosphate + a quinol [RHEA:18977]
  Cofactors: FMN
  Evidence for the pathway: by sequence model

Pathway: glycerol degradation via glycerol kinase pathway (polyol metabolism) in Shigella flexneri serotype 5b (strain 8401).
